Pathway figure: Activation profile of the Growth hormone signaling pathway (gene expression via SRF, ELK1, STAT5B, CEBPD, STAT1, STAT3) in the experimental NSCLC groups of RECIST responders (A) and non-responders (B) to PD(L)1 ICI immunotherapy
Paper: Biomarkers of success of anti-PD-(L)1 immunotherapy for non-small cell lung cancer derived from RNA- and whole-exome sequencing: results of a prospective observational study on a cohort of 85 patients. Elena Poddubskaya, et al. Front Immunol. 2024;15(NA). PMC11669362, F6
Possible Homo sapiens genes, matched automatically to the figure's text: GHR, PTPN6, IRS1, JAK2, CEBPB, ELK1, SRF

Caption: Activation profile of the Growth hormone signaling pathway (gene expression via SRF, ELK1, STAT5B, CEBPD, STAT1, STAT3) in the experimental NSCLC groups of RECIST responders (A) and non-responders (B) to PD(L)1 ICI immunotherapy. Color reflects the logarithm of the case-to-normal ratio (CNR) of the pathway nodes, color scale is given (green – upregulated, red – downregulated, white – intact). Arrows show molecular interactions within a pathway: green stands for activation, red for inhibition. PAL values were calculated for the averaged biosamples in the treatment responder and non-responder groups
